Pathway figure: Schematic representation of diabetic retinopathy (DR) disease progression
Paper: Animal Models of Diabetic Retinopathy. Ana Maria Olivares, et al. Curr Diab Rep. 2017;17(10):93. PMC5569142, F1

Caption: Schematic representation of diabetic retinopathy (DR) disease progression. DR initiates with hyperglycemia, which induces microangiopathy. This leads to vascular permeability, followed by diabetic macular edema and capillary occlusion. Capillary occlusion leads to retinal ischemia, followed by elevated levels of VEGF, ultimately resulting in neovascularization. Boxes represent the point in the pathway targeted by animal models. Italicized text corresponds to the induced models and bold text corresponds to the genetic models
